MNXR204323: reaction in the MetaNetX namespace

Reaction: 4-Aminobenzoyl-(beta)-alanine (MNXM151120) + 5-amino-2-hydroxybenzoate (MNXM19283) + 2 NADP(+) (MNXM5) = Balsalazide (MNXM1560571) + 3 H(+) (MNXM1) + 2 NADPH (MNXM738702)
Mass and charge balanced.

The same reaction in each source database:
- VMH BZD_AR_NADP: 2 Nicotinamide adenine dinucleotide phosphate - reduced + 2 h + Balsalazide => 2 Nicotinamide adenine dinucleotide phosphate + 5-Aminosalicylic Acid (Mesalamine) + 4-Aminobenzoyl-Beta-Alanine
